Possible Homo sapiens genes, matched automatically to the figure's text: FZD3, MIR1256, GC, SRXN1, SOX4, ITCH, CTNNB1

Caption: In esophageal and gastric cancers (EC and GC, respectively), circRNAs modulate Wnt/β-catenin signaling through various mechanisms. CircRNAs act as sponges for miRNAs. They also interact with RNA-binding proteins and engage in other regulatory processes to upregulate Wnt pathway components including SRXN1, SOX4, FZD3, and WNT7A. This enhances β-catenin stabilization and nuclear translocation, promoting malignant phenotypes such as proliferation, migration, invasion, chemoresistance, and acquisition of stem-like properties. Conversely, tumor-suppressive circRNAs, such as circITCH, function as molecular sponges for miR-7, miR-17, and miR-214 and increase the expression of ITCH, which results in the inhibition of Wnt/β-catenin signaling and constrains tumor progression
Paper: Wnt Signaling and Circular RNAs in Esophageal and Gastric Cancers: Opportunities for Early Detection and Targeted Therapy. Piotr Paweł Chmielewski, et al. J Clin Med. 2025 Jul;14(13). PMC12251215, F3
Pathway figure: In esophageal and gastric cancers (EC and GC, respectively), circRNAs modulate Wnt/Beta-catenin signaling through various mechanisms
